MRPS35 (Homo sapiens): relations recorded in Comparative Toxicogenomics Database
Pathway Commons computed the links between genes from records about chemicals. Many just mean that two genes share a chemical or a treatment in the cited papers.

MRPS35 has its state changed by AQP7 [PMID 11972053, 32406909]; AQP9 [PMID 11972053, 19341753, 32406909]; AS3MT [PMID 28537708, 32406909]; CTSL [PMID 23968587, 32406909]; GSTO1 [PMID 16930657, 32406909]; OGA; PNP [PMID 12928150, 19248796, 32406909]; SLCO1B1 [PMID 16479312, 32406909].
MRPS35 is affected by 4,4'-sulfonyldiphenol [PMID 31601247]; Aflatoxin B2 alpha [PMID 30157460]; Bisphenol B [PMID 34186270]; aflatoxin B1 [PMID 30157460]; aristolochic acid A [PMID 33212167]; arsenite(3-) [PMID 32406909]; atrazine [PMID 22378314]; benzo[a]pyrene [PMID 30157460]; bisphenol A [PMID 29275510, 30248606]; cyclosporin A [PMID 25562108]; doxorubicin [PMID 29803840]; enzyme inhibitor [PMID 23301498]; hydrogen peroxide [PMID 20044591]; ivermectin [PMID 32959892]; lipopolysaccharide [PMID 31059760]; paracetamol [PMID 25704631, 29067470, 31059760]; ribonucleotide; sunitinib [PMID 31533062]; testosterone [PMID 33359661]; valproic acid [PMID 25979313].
MRPS35 is in a complex with G3BP1.